Transport systems of one family in the Transporter Classification Database (Putative transport proteins).

Uncharacterized protein of 213 aas and 5 TMSs in a 1 + 2 + 2 TMS arrangement.
  Example: UP of Candidatus Peribacter riflensis (groundwater metagenome)
  Protein: ALM14425 - ALM14425.1 hypothetical protein PeribacterD2_0649 - Candidatus Peribacter riflensis - 5 TMS

Uncharacterized protein of 192 aas and 5 TMSs in a 1 + 2 + 2 TMS arrangement.
  Example: UP of Candidatus Peribacteraceae bacterium (wastewater metagenome)
  Protein: MBP9773791.1 - hypothetical protein KBD00_04130 - Candidatus Peribacteraceae bacterium - 5 TMS

Uncharacterized protein of 191 aas and 5 TMSs in a 1 + 2 + 2 TMS arrangement.
  Example: UP of Candidatus Peregrinibacteria bacterium Gr01-1014_25 (aquifer metagenome)
  Protein: TSC79187.1 - hypothetical protein G01um101425_824 - Candidatus Peregrinibacteria bacterium Gr01-1014_25 - 5 TMS

Together, these records describe The Uncharacterized Transmembrane Protein (UTMP) Family (TC 9.B.428).